Organism: Geobacillus kaustophilus (strain HTA426)

Member: Phosphatidylglycerol--prolipoprotein diacylglyceryl transferase, gene lgt (GK3081), UniProt Q5KVC0, EC 2.5.1.145
  L-cysteinyl-[prolipoprotein] + a 1,2-diacyl-sn-glycero-3-phospho-(1'-sn-glycerol) = an S-1,2-diacyl-sn-glyceryl-L-cysteinyl-[prolipoprotein] + sn-glycerol 1-phosphate + H(+) [RHEA:56712]
  Location: Cell membrane; Multi-pass membrane protein
  Function: Catalyzes the transfer of the diacylglyceryl group from phosphatidylglycerol to the sulfhydryl group of the N-terminal cysteine of a prolipoprotein, the first step in the formation of mature lipoproteins.
  Evidence for the pathway: by sequence model

Pathway: lipoprotein biosynthesis (diacylglyceryl transfer) (protein modification) in Geobacillus kaustophilus (strain HTA426).
